The DUF2755 or YaiY (DUF2755) Family (TC 9.B.381)

Transporter Classification Database family. Class 9: Incompletely Characterized Transport Systems; subclass 9.B: Putative transport proteins. 6 transport systems.

9.B.381.1.1  YaiY, a DUF2755 domain protein with 102 aas and 2 TMSs.
  Example: YaiY of E. coli
  Protein: yaiY (P0AAP7) - Inner membrane protein YaiY - Escherichia coli (strain K12) - 2 TMS - Cell inner membrane / Multi-pass membrane protein

9.B.381.1.2  DUF2755 family protein of 99 aas and 2 TMSs.
  Example: DUF2755 protein of Erwinia teleogrylli
  Protein: WP_071608866.1 - DUF2755 family protein [[Erwinia] teleogrylli] - [Erwinia] teleogrylli - 2 TMS

9.B.381.1.3  Uncharacterized DUF2755 domain-containing protein of 98 aas and 2 TMSs
  Example: UP of Mangrovibacter phragmitis
  Protein: WP_064599186.1 - DUF2755 family protein - Mangrovibacter phragmitis - 2 TMS

9.B.381.1.4  Uncharacterized protein of 105 aas and 2 TMSs
  Example: UP of Buttiauxella sp.
  Protein: WP_134184211.1 - MULTISPECIES: DUF2755 family protein - Buttiauxella - 2 TMS

9.B.381.1.5  Uncharacterized protein of 50 aas and 1 TMS
  Example: UP of Kluyvera cryocrescens
  Protein: VFS91205 - VFS91205.1 Inner membrane protein yaiY - Kluyvera cryocrescens - 1 TMS

9.B.381.1.6  Uncharacterized protein of 59 aas and 1 TMS
  Example: UP of Buttiauxella ferragutiae
  Protein: OAT24401 - OAT24401.1 putative inner membrane protein - Buttiauxella ferragutiae ATCC 51602 - 1 TMS